Relations of Homo sapiens ACSL6 in Comparative Toxicogenomics Database, through Pathway Commons
This database curates links between chemicals and genes. Its gene-to-gene pairs are inferred by rule, often only because both genes are linked to the same chemical, so the cited papers may not show a direct effect.

ACSL6 is affected by 2,3,7,8-tetrachlorodibenzodioxine [PMID 11489354, 20106945, 21632981]; 2-palmitoylglycerol [PMID 37199045]; Butylparaben [PMID 17121429]; CGP 52608 [PMID 28238834]; aflatoxin B1 [PMID 21641981]; benzo[a]pyrene [PMID 22316170, 27901495]; bisphenol F [PMID 31601247]; copper(II) sulfate [PMID 19549813]; cyclosporin A [PMID 27989131]; dicrotophos [PMID 28302478]; diuron [PMID 35967413]; fulvestrant [PMID 31601247]; methotrexate [PMID 17400583]; methylparaben [PMID 17121429]; obeticholic acid [PMID 27939613]; paracetamol [PMID 26690555]; quercetin [PMID 21632981]; tris(2-butoxyethyl) phosphate [PMID 29024780]; urethane [PMID 28818685]; valproic acid [PMID 27188386, 29154799, 29501571].
ACSL6 is in a complex with RORA.